Pathway figure: Interaction of the EG F and TGFB pathways in the control of proliferation in breast cancer
Paper: HYBRID MODELS OF CELL AND TISSUE DYNAMICS IN TUMOR GROWTH. YANGJIN KlM, et al. Math Biosci Eng. 2015 Dec;12(6):1141-1156. PMC6437769, F5
Automatic matches of the figure's words to Homo sapiens gene names (unchecked): SMAD7, EGFR, SMAD1, ERBB2, EGF, NRAS, KRAS, SMAD5, SMAD6, SMAD9, TGFB1, SMAD2, SMAD3, SMAD4, HRAS, TGFB2, TGFB3

Caption: The interaction of the EG F and TGF-β pathways in the control of proliferation in breast cancer. In normal ECs these pathways are balanced so as to control growth, but in TECs increased secretion of TGF-β induces fibroblasts and myofibroblasts to secrete more EGF. This disrupts the prolifération-inhibition mechanism by partially blocking the TGF-β-Smad pathway and triggers proliferation. From [], with permission.
